CXCL10: innate immunity interactions
Curated in InnateDB. Organism: Homo sapiens.

CXCL10 interacts with IRF1 (physical association; CXCL10 dna). electrophoretic mobility supershift assay, bronchial epithelial cell line, PMID 18986693; electrophoretic mobility supershift assay, endothelial cell, umbilical vein endothelial cell line, PMID 17167270; affinity chromatography technology, epithelial cell of lung, lung adenocarcinoma cell line, PMID 16253303
CXCL10 interacts with IRF1 (physical association; IRF1 dna, CXCL10 dna). electrophoretic mobility supershift assay, bronchial epithelial cell line, PMID 18986693; electrophoretic mobility supershift assay, endothelial cell, umbilical vein endothelial cell line, PMID 17167270; affinity chromatography technology, epithelial cell of lung, lung adenocarcinoma cell line, PMID 16253303
CXCL10 interacts with IRF2 (physical association; CXCL10 dna). electrophoretic mobility supershift assay, endothelial cell, umbilical vein endothelial cell line, PMID 17167270
CXCL10 interacts with IRF3 (physical association; CXCL10 dna). affinity chromatography technology, epithelial cell of lung, lung adenocarcinoma cell line, PMID 16253303
CXCL10 interacts with NFKB1 (physical association; CXCL10 dna). electrophoretic mobility supershift assay, bronchial epithelial cell line, PMID 18986693; affinity chromatography technology, epithelial cell of lung, lung adenocarcinoma cell line, PMID 16253303
CXCL10 interacts with POLR2F (transcriptional regulation; CXCL10 dna). chromatin immunoprecipitation assay, lymphocyte, Burkitt lymphoma cell line, PMID 23994473
CXCL10 interacts with PRMT1 (physical association; CXCL10 dna). chromatin immunoprecipitation assays, epithelial cell, cervical cancer cell line, PMID 19136629
CXCL10 interacts with RELA (physical association; CXCL10 dna). electrophoretic mobility supershift assay, bronchial epithelial cell line, PMID 18986693; affinity chromatography technology, epithelial cell of lung, lung adenocarcinoma cell line, PMID 16253303; chromatin immunoprecipitation assay, epithelial cell, hepatoma cell line, PMID 22030901
CXCL10 interacts with STAT1 (physical association; CXCL10 dna). chromatin immunoprecipitation assays, epithelial cell, cervical cancer cell line, PMID 19136629
CXCL10 interacts with VCAN (physical association). solid phase assay, PMID 11083865
Complex of 3 interactors (physical association; CXCL10 dna). electrophoretic mobility supershift assay, fibrosarcoma cell line, PMID 9794404
IRF7 interacts with CXCL10 (physical association; CXCL10 dna). affinity chromatography technology, epithelial cell of lung, lung adenocarcinoma cell line, PMID 16253303; electrophoretic mobility supershift assay, epithelial cell of lung, lung adenocarcinoma cell line, PMID 20943654
IRF7 interacts with CXCL10 (physical association; IRF7 dna, CXCL10 dna). affinity chromatography technology, epithelial cell of lung, lung adenocarcinoma cell line, PMID 16253303; electrophoretic mobility supershift assay, epithelial cell of lung, lung adenocarcinoma cell line, PMID 20943654
PIAS1 interacts with CXCL10 (physical association; CXCL10 dna). chromatin immunoprecipitation assays, epithelial cell, cervical cancer cell line, PMID 19136629